FGFR1 oncogene partner
KEGG ortholog K16546
Symbol: FGFR10P

[Functional classification]
KEGG Orthology (KO) > Brite Hierarchies > Protein families: genetic information processing > Chromosome and associated proteins
Chromosome and associated proteins > Eukaryotic type > Centrosome formation proteins > Pericentriolar materials (PCM) > Other PCM proteins

[Genes in model organisms]
Homo sapiens (human): CEP43
Mus musculus (house mouse): Cep43
Arabidopsis thaliana (thale cress): TON1A, TON1B
Rattus norvegicus (rat): Cep43
Danio rerio (zebrafish): cep43
Oryza sativa japonica (Japanese rice): 4349533, 4351242

[References]
Yan X et al. A complex of two centrosomal proteins, CAP350 and FOP, cooperates with EB1 in microtubule anchoring. Mol Biol Cell 17:634-44 (2006) doi:10.1091/mbc.E05-08-0810
